Organism: Clostridium perfringens (strain ATCC 13124 / DSM 756 / JCM 1290 / NCIMB 6125 / NCTC 8237 / Type A)

Sub-pathway: 5-aminolevulinate from L-glutamyl-tRNA(Glu)
Step 1 of 2: Glutamyl-tRNA reductase, gene hemA (CPF_1690), UniProt Q0TQG2, EC 1.2.1.70
  (S)-4-amino-5-oxopentanoate + tRNA(Glu) + NADP(+) = L-glutamyl-tRNA(Glu) + NADPH + H(+) [RHEA:12344]
  Function: Catalyzes the NADPH-dependent reduction of glutamyl-tRNA(Glu) to glutamate 1-semialdehyde (GSA).
  Evidence for the pathway: by sequence model
Step 2 of 2: Glutamate-1-semialdehyde 2,1-aminomutase, gene hemL (CPF_1685), UniProt Q0TQG7, EC 5.4.3.8
  (S)-4-amino-5-oxopentanoate = 5-aminolevulinate [RHEA:14265]
  Cofactors: pyridoxal 5'-phosphate
  Location: Cytoplasm
  Evidence for the pathway: by sequence model

Sub-pathway: coproporphyrinogen-III from 5-aminolevulinate
Step 2 of 4: Porphobilinogen deaminase, gene hemC (CPF_1688), UniProt Q0TQG4, EC 2.5.1.61
  4 porphobilinogen + H2O = hydroxymethylbilane + 4 NH4(+) [RHEA:13185]
  Cofactors: dipyrromethane
  Function: Tetrapolymerization of the monopyrrole PBG into the hydroxymethylbilane pre-uroporphyrinogen in several discrete steps.
  Evidence for the pathway: by sequence model

Pathway: protoporphyrin-IX biosynthesis (porphyrin-containing compound metabolism) in Clostridium perfringens (strain ATCC 13124 / DSM 756 / JCM 1290 / NCIMB 6125 / NCTC 8237 / Type A).
